N-[(R)-4-phosphopantothenoyl]-L-cysteine (Saccharomyces cerevisiae): relations recorded in KEGG
These relations were computed from reaction records, so a cited paper may support only one of the underlying steps.

N-[(R)-4-phosphopantothenoyl]-L-cysteine is produced from N-[(R)-pantothenoyl]-L-cysteine.